nr5a1b, nuclear receptor subfamily 5, group A, member 1b (Danio rerio)

Lipid-related gene in the LIPID MAPS Proteome Database (LMP011735). Gene ID 405759. UniProt Q800U8.

Synonyms: ff1d; nr5a2l; SI:zC167P9.2
Similarity: Belongs to the nuclear hormone receptor family.
Similarity: Contains nuclear receptor DNA-binding domain.
GO function: DNA binding (NAS); sequence-specific DNA binding (IEA); sequence-specific DNA binding transcription factor activity (IEA); steroid hormone receptor activity (IEA); zinc ion binding (IEA)
GO process: transcription, DNA-templated (IEA)
GO component: nucleus (IEA)
Domains: Nuclear hormone receptor, ligand-binding; Nuclear hormone receptor, ligand-binding, core; Steroid hormone receptor; Steroidogenic_factor_1; Zinc finger, NHR/GATA-type; Zinc finger, nuclear hormone receptor-type